RHEA:40611: trihexanoylglycerol + H2O = 2,3-dihexanoyl-sn-glycerol + hexanoate + H(+)

Left side:
- trihexanoylglycerol [tricaproin]: CHEBI:77386; formula C21H38O6, charge 0; SMILES CCCCCC(=O)OCC(COC(=O)CCCCC)OC(=O)CCCCC
- H2O [water]: CHEBI:15377; formula H2O, charge 0; SMILES O
Right side:
- 2,3-dihexanoyl-sn-glycerol: CHEBI:77387; formula C15H28O5, charge 0; SMILES CCCCCC(=O)OC[C@@H](CO)OC(=O)CCCCC
- hexanoate: CHEBI:17120; formula C6H11O2, charge -1; SMILES CCCCCC(=O)[O-]
- H(+) [hydron]: CHEBI:15378; formula H, charge 1; SMILES [H+]
Reaction SMILES (left to right): CCCCCC(=O)OCC(COC(=O)CCCCC)OC(=O)CCCCC.[H]O[H]>>CCCCCC(=O)OC[C@@H](CO)OC(=O)CCCCC.CCCCCC(=O)[O-].[H+]
Status: approved, chemically balanced.
Specific form of: a triacyl-sn-glycerol + H2O = a 2,3-diacyl-sn-glycerol + a fatty acid + H(+) (RHEA:38499)

Literature: PMID:11029590, PMID:7078358
